# acylglucosaminylphosphatidylinositol
Type: small molecule
Organism: Homo sapiens
Identifier: CHEBI:52572

Targets:
1. acylglucosaminylphosphatidylinositol (small molecule) up-regulates the quantity of 6-O-[alpha-D-mannosyl-(1->4)-alpha-D-glucosaminyl]-O-acyl-1-phosphatidyl-1D-myo-inositol (small molecule) as its precursor. PMID 15635094